# Cleavage on pair of basic residues
Organism: Homo sapiens
Source: UniProt keyword, keyword

Members (300):
113, 2, ADAM10, ADAM11, ADAM12, ADAM15, ADAM17, ADAM22, ADAM23, ADAM28, ADAM33, ADAMTS1, ADAMTS10, ADAMTS12, ADAMTS13, ADAMTS14, ADAMTS15, ADAMTS16, ADAMTS17, ADAMTS18, ADAMTS19, ADAMTS20, ADAMTS3, ADAMTS4, ADAMTS5, ADAMTS6, ADAMTS7, ADAMTS8, ADAMTS9, ADCYAP1, ADGRG6, ADM, ADM2, ALB, AMBP, APEX1, APLN, APOA2, ATP6AP2, AVP, BDNF, BGLAP, BMP1, BMP10, BMP2, BMP3, BMP4, BMP5, BMP6, C3
C4A, C4B, C5, C8A, CALCA, CALCB, CAMP, CARTPT, CCK, CDH1, CDH10, CDH11, CDH12, CDH13, CDH15, CDH18, CDH19, CDH2, CDH20, CDH24, CDH3, CDH4, CDH5, CDH6, CDH7, CDH8, CDH9, CFB, CFI, CHGA, CHGB, CILP, CILP2, CNMD, CORT, CPA5, CPA6, CPE, CRH, CUBN, CXCL17, DEFB118, DEFB125, DEFB126, DEFB127, DKK4, DPP7, DSC1, DSC2, DSC3
DSG1, DSG2, DSG3, DSG4, ECRG4, EDA, EDN1, EDN2, EDN3, ENPP2, ERV3-1, ERVFC1, ERVFRD-1, ERVK-18, ERVK-19, ERVK-21, ERVK-24, ERVK-25, ERVK-6, ERVK-7, ERVK-8, ERVK-9, ERVK11-1, ERVK13-1, ERVW-1, F10, F2, F7, F9, FAP, FURIN, GAL, GALP, GAST, GCG, GDF1, GDF10, GDF11, GDF15, GDF2, GDF3, GDF5, GDF6, GDF7, GDF9, GDNF, GHRH, GIP, GNAS, GNRH1
GNRH2, GRP, HABP2, HAMP, HCRT, HERVK, HRG, HTN3, IAPP, IFNG, IGF1R, IGF2, INHA, INHBA, INHBB, INHBC, INHBE, INS, INSL3, INSL4, INSL5, INSL6, INSR, INSRR, ITGA2B, ITGA3, ITGA5, ITGA6, ITGA7, ITGA8, ITGAE, ITGAV, ITM2B, ITM2C, KISS1, KLK6, LEAP2, LOXL1, MLN, MMP11, MMP14, MMP15, MMP16, MMP17, MMP21, MMP23B, MMP24, MMP25, MMP28, MSLN
MST1R, MSTN, NGF, NMB, NMS, NMU, NODAL, NPB, NPFF, NPPC, NPS, NPVF, NPW, NPY, NTF3, NTF4, NTS, NUCB2, OSM, OSTN, OXT, PAM, PCSK1, PCSK1N, PCSK2, PCSK4, PCSK5, PCSK6, PCSK7, PDGFA, PDGFB, PDGFC, PDGFD, PDYN, PENK, PLA2G10, PLAT, PLG, PMCH, PMEL, PNOC, POMC, PPBP, PPY, PRH2, PRLH, PROC, PROS1, PROZ, PRRG4
PTH, PTH2, PTHLH, PYY, Q9N2J8, Q9N2K0, REN, RLN1, RLN2, RLN3, SCG2, SCG3, SCG5, SCT, SELPLG, SORCS3, SORL1, SORT1, SPINK5, SPX, SST, TAC1, TAC3, TAC4, TENM1, TENM2, TGFB1, TGFB2, TGFB3, TLL2, TNFRSF1A, TNFSF12, TNFSF13, TNFSF13B, TOR2A, TRH, UCN, UPK2, UTS2, UTS2B, VEGFC, VEGFD, VGF, VIP, VWF, XBP1, ZP1, ZP2, ZP3, ZP4